Reaction: D-glucuronolactone lactonohydrolase
KEGG reaction R01483

## Equation
D-Glucuronolactone + H2O <=> D-Glucuronate

## Compounds
H2O (C00001, H2O)
D-Glucuronate (C00191, C6H10O7)
D-Glucuronolactone (C02670, C6H8O6)

## Substrate-product pairs
D-Glucuronate / D-Glucuronolactone (RC00531)

## Pathways
Ascorbate and aldarate metabolism (map00053)
Metabolic pathways (map01100)

## Enzymes
uronolactonase (EC 3.1.1.19)

## Cross-references
RHEA: 30770
